tetracycline:FADH2 oxidoreductase (7-halogenating)
KEGG reaction R11478

Equation
Tetracycline + FADH2 + Cl- + Oxygen + H+ <=> Chlortetracycline + FAD + 2 H2O

Compounds
- H2O (C00001, H2O)
- Oxygen (C00007, O2)
- FAD (C00016, C27H33N9O15P2)
- H+ (C00080, H)
- Cl- (C00698, Cl)
- FADH2 (C01352, C27H35N9O15P2)
- Tetracycline (C06570, C22H24N2O8)
- Chlortetracycline (C06571, C22H23ClN2O8)

Substrate-product pairs
- Tetracycline / Chlortetracycline (RC00949)

Pathways
- Tetracycline biosynthesis (map00253)
- Biosynthesis of type II polyketide products (map01057)
- Metabolic pathways (map01100)
- Biosynthesis of secondary metabolites (map01110)

Modules
- Chlortetracycline biosynthesis, pretetramide => chlortetracycline (M00823)

Enzymes
- tetracycline 7-halogenase (EC 1.14.19.49)

Orthologs
- tetracycline 7-halogenase / FADH2 O2-dependent halogenase (ctcP, cts4, K14257)

Cross-references
- RHEA: 50715
